Intercellular apoptosis-inducing ROS signaling
Singlet oxygen treatment of tumor cells triggers extracellular singlet oxygen generation, catalase inactivation and reactivation of intercellular apoptosis-inducing signaling. Michaela Riethmüller, et al. Redox Biol. 2015 Dec;6:157-168. PMC4532730, F1

Intercellular apoptosis-inducing ROS signaling. (A) Transformed cells. The figure shows the membrane of a transformed cell with the intracellular space on the left side, the extracellular space on the right side. Transformed cells are defined as malignant cells that have the potential to form tumors but have not yet been confronted with the natural antitumor mechanisms of an organism. Transformed cells are characterized by expression of NOX1 that generates extracellular superoxide anions (#1). These dismutate and form H2O2 (2O2.–+2H+→H2O2+O2) (#2) which is used by the peroxidase domain of DUOX (POD) as substrate for the generation of HOCl (H2O2+PODFeIII→POD FeIV=O.++H2O; POD FeIV=O.++Cl–+H+→PODFeIII+HOCl) (#3). HOCl interacts with superoxide anions, leading to the generation of hydroxyl radicals (HOCl+O2.–→.OH+O2+Cl–) (#4) that induce lipid peroxidation (#5) and subsequent apoptosis induction through the mitochondrial pathway of apoptosis. In the presence of an high excess of H2O2 compared to POD, a consumption reaction between H2O2 and HOCl (#6) blunts HOCl signaling. The level of arginine is controlled by arginase (#7). NO synthase (NOS) utilizes arginine as substrate for the synthesis of NO (#8) . A substantial part of NO may be converted into nitrate by NO dioxygenase (#9), which is connected to the activity of cytochrome P 450 oxidoreductase (POR). NO passes the cell membrane (#10) and reacts with superoxide anions, resulting in the formation of peroxynitrite (.NO+O2.–→ONOO–) (#11) . Protonation of peroxynitrite leads to the formation of peroxynitrous acid (ONOO–+H+→ONOOH→.NO2+.OH) (#12) . As malignant cells have efficient proton pumps that establish a high local concentration of protons on the outside of their cell membrane , the formation of ONOOH seems to be locally favored over the competing reaction between ONOO− and CO2 (ONOO− and CO2→ONOOCOO−→NO2+CO3−) . Peroxynitrous acid spontaneously decomposes into NO2 and hydroxyl radicals (#13), which induce lipid peroxidation and the mitochondrial pathway of apoptosis (# 14). (B) Tumor cells (defined as malignant cells derived from a bona fide tumor) are protected against intercellular apoptosis-inducing ROS signaling through expression of membrane-associated catalase. Tumor progression causes the selection of a phenotype that is characterized by the expression of membrane-associated catalase . Membrane-associated catalase protects the tumor cells against ROS signaling by the HOCl pathway (#1–#5) and the NO/peroxynitrite pathway (#6–#12) through decomposition of H2O2 (#13), oxidation of NO (#14) and decomposition of peroxynitrite (#15). Decomposition of H2O2 and peroxynitrite by catalase are two step reactions with compound I (CATFeIV=O.+) as intermediate. NO is oxidated to NO2− by compound I.

Automatic matches of the figure's words to Homo sapiens gene names (unchecked): NOX1, LPO, CAT
